RNA-Binding Proteins: The Key Modulator in Stress Granule Formation and Abiotic Stress Response
RNA-Binding Proteins: The Key Modulator in Stress Granule Formation and Abiotic Stress Response. Yanyan Yan, et al. Front Plant Sci. 2022;13:882596. PMC9240754, F1

Model depicting the regulatory functions of the typical RNA-binding proteins in plant adaptation to abiotic stress. Environmental stress caused by salt, drought, cold, heat, hypoxia, flooding or oxidative conditions may induce or repress the expression of relevant RBPs. During the response, RBPs may act in a ABA-dependent or independent pathway to regulate gene expression and play various roles in RNA metabolism including RNA processing and alternative splicing in the nucleus, nuclear export of mRNAs, mRNA degradation via processing bodies, mRNA storage in stress granules, and translational control in the cytoplasm. Some RBPs may also function as RNA chaperones to assist RNA folding and structure remodeling. Nuclear-encoded RBPs may also be targeted to chloroplasts or mitochondria and participate in intron splicing, rRNAs processing and/or translation of plastid mRNAs, processes critical for organellar biogenesis and function during plant adaptation to stress. Examples of RBPs that are involved in each cellular process are shown in the model. More detailed information can be found in and in the main text.
